Organism: Xanthomonas campestris pv. campestris (strain B100)

Member: Cobyric acid synthase, gene cobQ (xcc-b100_1134), UniProt B0RPU7
  Function: Catalyzes amidations at positions B, D, E, and G on adenosylcobyrinic A,C-diamide. NH(2) groups are provided by glutamine, and one molecule of ATP is hydrogenolyzed for each amidation.
  Evidence for the pathway: by sequence model

Pathway: adenosylcobalamin biosynthesis (cofactor biosynthesis) in Xanthomonas campestris pv. campestris (strain B100).
